Relations of Homo sapiens KLHDC10 in Comparative Toxicogenomics Database, through Pathway Commons

KLHDC10 is affected by Resveratrol [PMID 23557933]; Selenium [PMID 19244175]; Vitamin E [PMID 19244175]; benzo[a]pyrene [PMID 32234424]; bisphenol A [PMID 31601247]; cobalt dichloride [PMID 19320972, 19376846]; coumestrol [PMID 19167446]; fulvestrant [PMID 31601247]; lead(0) [PMID 19921347, 28903495]; methotrexate [PMID 17400583]; methyl methanesulfonate [PMID 23649840, 26011545]; paracetamol [PMID 21420995]; sunitinib [PMID 31533062]; testosterone [PMID 33359661]; thimerosal [PMID 27188386]; torcetrapib [PMID 23228038]; valproic acid [PMID 25979313, 29154799]; vorinostat [PMID 27188386].